Pentamidine
organism not stated, Comparative Toxicogenomics Database, MeSH D010419

Pentamidine results in decreased activity of protein:
- KCNH2 (PMID 19652455)

Effects on cell and tissue processes:
- Pentamidine results in decreased regulation of heart rate, in Heart (PMID 6150720)
